# CASZ1 (castor zinc finger 1)

Organism: Homo sapiens
Source: CollecTRI2
Regulator class: DNA-binding transcription factor
Content: signed links from curated resources and from text mining of abstracts (ExTRI2); counts in brackets are statements of an increase or a decrease

Activated targets (7):
- CDK1 (cyclin dependent kinase 1): ExTRI2; PMID 23892435
- CDKN1A (cyclin dependent kinase inhibitor 1A): ExTRI2; PMID 23892435
- EGFL7 (EGF like domain multiple 7): ExTRI2, SIGNOR (3 up, 0 down); PMID 24150064, 23639441
- MYOD1 (myogenic differentiation 1): ExTRI2; PMID 32060262
- NGFR (nerve growth factor receptor): ExTRI2 (3 up, 1 down); PMID 32712736, 36276925, 22068036
- RB1 (RB transcriptional corepressor 1): ExTRI2 (2 up, 0 down); PMID 23892435
- RHOA (ras homolog family member A): ExTRI2 (2 up, 0 down); PMID 24150064, 23639441

Repressed targets (12):
- APOA1 (apolipoprotein A1): ExTRI2 (0 up, 2 down); PMID 37961312
- APOB (apolipoprotein B): ExTRI2; PMID 37961312
- CCNA2 (cyclin A2): ExTRI2; PMID 23892435
- CCNB1 (cyclin B1): ExTRI2; PMID 23892435
- CCND1 (cyclin D1): ExTRI2; PMID 23892435
- CHEK1 (checkpoint kinase 1): ExTRI2 (0 up, 2 down); PMID 23892435
- CLU (clusterin): ExTRI2; PMID 22068036
- EZH2 (enhancer of zeste 2 polycomb repressive complex 2 subunit): ExTRI2; PMID 22068036
- LMNA (lamin A/C): ExTRI2 (0 up, 2 down); PMID 30072429
- NR3C2 (nuclear receptor subfamily 3 group C member 2): ExTRI2 (1 up, 1 down); PMID 36522424
- RUNX3 (RUNX family transcription factor 3): ExTRI2; PMID 22068036
- SUZ12 (SUZ12 polycomb repressive complex 2 subunit): ExTRI2; PMID 22068036

Targets with no sign in the literature, given a positive sign by the database's default rules (11):
- CACNA1D (calcium voltage-gated channel subunit alpha1 D): ExTRI2; PMID 25190801
- RUNX1 (RUNX family transcription factor 1): ExTRI2; PMID 29467767
- RORC (RAR related orphan receptor C): ExTRI2; PMID 29467767
- TNNI2 (troponin I2, fast skeletal type): ExTRI2; PMID 25190801
- ABCC9 (ATP binding cassette subfamily C member 9): ExTRI2; PMID 25190801
- IL17A (interleukin 17A): ExTRI2; PMID 29467767
- TNNT1 (troponin T1, slow skeletal type): ExTRI2; PMID 25190801
- CKM (creatine kinase, M-type): ExTRI2; PMID 25190801
- ITGAV (integrin subunit alpha V): ExTRI2; PMID 36777515
- ACTA1 (actin alpha 1, skeletal muscle): ExTRI2; PMID 25190801
- AHR (aryl hydrocarbon receptor): ExTRI2; PMID 29467767
